ICAM3 (Homo sapiens): relations recorded in PhosphoSitePlus

ICAM3 has its phosphorylation controlled by PRKCQ [PMID 9268366, 11784723].